Type: chemical
Organism: Homo sapiens

Targets:
1. [this chemical] down-regulates AURKA by chemical inhibition. Other
2. [this chemical] down-regulates AURKB by chemical inhibition. Other
3. [this chemical] down-regulates FLT1 by chemical inhibition. Other
4. [this chemical] down-regulates PTK2 by chemical inhibition. Other

Regulator: PF-03814735
Identifier: CID:49830590